Flurbiprofen
Cavia porcellus, Comparative Toxicogenomics Database, MeSH D005480

Flurbiprofen affects the cleavage of protein:
- APP (PMID 15340006)
